FADS2 (fatty acid desaturase 2)
Signalling relations curated in SPIKE. Organism: Homo sapiens.

Interacts with: SMAD4 (IP) [PMID 16713569]